MNXR203576: reaction in the MetaNetX namespace

Reaction: UDP-N-acetyl-alpha-D-galactosamine + selenophosphate + H2O = UDP + N-acetyl-1-seleno-beta-D-galactosamine + H(+) + phosphate
Mass and charge balanced.
Compounds:
- UDP-N-acetyl-alpha-D-galactosamine (MNXM1100890; chebi:67138), C17H25N3O17P2, charge -2, SMILES CC(=O)N[C@H]1[C@@H](OP(=O)([O-])OP(=O)([O-])OC[C@H]2O[C@@H](N3C=CC(=O)NC3=O)[C@H](O)[C@@H]2O)O[C@H](CO)[C@H](O)[C@@H]1O
- selenophosphate (MNXM1339; chebi:16144), O3PSe, charge -3, SMILES [O-]P([O-])([O-])=[Se]
- H2O (WATER; mnx:WATER), H2O, charge 0, SMILES [H]O[H]
- UDP (MNXM1102128; chebi:58223), C9H11N2O12P2, charge -3, SMILES O=C1C=CN([C@@H]2O[C@H](COP(=O)([O-])OP(=O)([O-])[O-])[C@@H](O)[C@H]2O)C(=O)N1
- N-acetyl-1-seleno-beta-D-galactosamine (MNXM1412144; chebi:232349), C8H14NO5Se, charge -1, SMILES CC(=O)N[C@@H]1[C@@H](O)[C@@H](O)[C@@H](CO)O[C@H]1[Se-]
- H(+) (MNXM1; mnx:PROTON), H, charge 1, SMILES [H+]
- phosphate (MNXM9; chebi:43474), HO4P, charge -2, SMILES [H]OP(=O)([O-])[O-]

The same reaction in each source database:
- Rhea 82459: selenophosphate + UDP-N-acetyl-alpha-D-galactosamine + H2O = N-acetyl-1-seleno-beta-D-galactosamine + UDP + phosphate + H(+)
